Organism: Drosophila melanogaster (Fruit fly)

Member: Alkylglycerone-phosphate synthase, gene Agps, UniProt Q9V778, EC 2.5.1.26
  a long chain fatty alcohol + a 1-acylglycerone 3-phosphate = a 1-O-alkylglycerone 3-phosphate + a long-chain fatty acid + H(+) [RHEA:36171]
  Cofactors: FAD
  Location: Peroxisome
  Evidence for the pathway: by sequence model

Pathway: ether lipid biosynthesis (glycerolipid metabolism) in Drosophila melanogaster (Fruit fly).
